Regulon: esc1 regulon
Species: Schizosaccharomyces pombe
Database: Gene Ontology annotations (PomBase)
Regulator gene: SPAC56F8.16, transcription factor Esc1

Targets (29):
- dbl4 (SPAC328.02), ubiquitin-protein ligase: target of RNA polymerase II cis-regulatory region sequence-specific DNA binding, high-throughput direct assay, PMID 40015273
- tps1 (SPAC328.03), alpha,alpha-trehalose-phosphate synthase (UDP-forming): target of RNA polymerase II cis-regulatory region sequence-specific DNA binding, high-throughput direct assay, PMID 40015273
- mug8 (SPAC32A11.01), protein mug8: target of RNA polymerase II cis-regulatory region sequence-specific DNA binding, high-throughput direct assay, PMID 40015273
- tif212 (SPAC32A11.04c), translation initiation factor eIF2 beta subunit tif212: target of RNA polymerase II cis-regulatory region sequence-specific DNA binding, high-throughput direct assay, PMID 40015273
- hsr1 (SPAC3H1.11), DNA-binding transcription factor Hsr1: target of RNA polymerase II cis-regulatory region sequence-specific DNA binding, high-throughput direct assay, PMID 40015273
- hob2 (SPAC3H5.09c), protein hob2: target of RNA polymerase II cis-regulatory region sequence-specific DNA binding, high-throughput direct assay, PMID 40015273
- rpl3202 (SPAC3H5.10), 60S ribosomal protein eL32: target of RNA polymerase II cis-regulatory region sequence-specific DNA binding, high-throughput direct assay, PMID 40015273
- SPOM_SPAC56F8.15 (SPAC56F8.15), uncharacterized protein: target of RNA polymerase II cis-regulatory region sequence-specific DNA binding, high-throughput direct assay, PMID 40015273
- dfg502 (SPBC1198.07c), mannan endo-1,6-alpha-mannosidase: target of RNA polymerase II cis-regulatory region sequence-specific DNA binding, high-throughput direct assay, PMID 40015273
- dug1 (SPBC1198.08), dipeptidase Dug1: target of RNA polymerase II cis-regulatory region sequence-specific DNA binding, high-throughput direct assay, PMID 40015273
- ght7 (SPBC1348.14c), hexose transporter Ght7: target of RNA polymerase II cis-regulatory region sequence-specific DNA binding, high-throughput direct assay, PMID 40015273
- ptr2 (SPBC13A2.04c), PTR family peptide transporter: target of RNA polymerase II cis-regulatory region sequence-specific DNA binding, high-throughput direct assay, PMID 40015273
- SPOM_SPBC15C4.04C (SPBC15C4.04c), amino-acid permease: target of RNA polymerase II cis-regulatory region sequence-specific DNA binding, high-throughput direct assay, PMID 40015273
- rhs1 (SPBC17D1.05), protein rhs1: target of RNA polymerase II cis-regulatory region sequence-specific DNA binding, high-throughput direct assay, PMID 40015273
- nup107 (SPBC428.01c), nucleoporin Nup107: target of RNA polymerase II cis-regulatory region sequence-specific DNA binding, high-throughput direct assay, PMID 40015273
- eca39 (SPBC428.02c), branched chain amino acid aminotransferase Eca39: target of RNA polymerase II cis-regulatory region sequence-specific DNA binding, high-throughput direct assay, PMID 40015273
- SPOM_SPBC56F2.05C (SPBC56F2.05c), transcription factor: target of RNA polymerase II cis-regulatory region sequence-specific DNA binding, high-throughput direct assay, PMID 40015273
- SPOM_SPNCRNA.112 (SPNCRNA.112), ncRNA: target of RNA polymerase II cis-regulatory region sequence-specific DNA binding, high-throughput direct assay, PMID 40015273
- SPOM_SPNCRNA.1323 (SPNCRNA.1323), ncRNA: target of RNA polymerase II cis-regulatory region sequence-specific DNA binding, high-throughput direct assay, PMID 40015273
- SPOM_SPNCRNA.1358 (SPNCRNA.1358), ncRNA: target of RNA polymerase II cis-regulatory region sequence-specific DNA binding, high-throughput direct assay, PMID 40015273
- SPOM_SPNCRNA.1359 (SPNCRNA.1359), ncRNA: target of RNA polymerase II cis-regulatory region sequence-specific DNA binding, high-throughput direct assay, PMID 40015273
- SPOM_SPNCRNA.1593 (SPNCRNA.1593), ncRNA: target of RNA polymerase II cis-regulatory region sequence-specific DNA binding, high-throughput direct assay, PMID 40015273
- SPOM_SPNCRNA.1598 (SPNCRNA.1598), ncRNA: target of RNA polymerase II cis-regulatory region sequence-specific DNA binding, high-throughput direct assay, PMID 40015273
- SPOM_SPNCRNA.1599 (SPNCRNA.1599), ncRNA: target of RNA polymerase II cis-regulatory region sequence-specific DNA binding, high-throughput direct assay, PMID 40015273
- SPOM_SPNCRNA.1669 (SPNCRNA.1669), ncRNA: target of RNA polymerase II cis-regulatory region sequence-specific DNA binding, high-throughput direct assay, PMID 40015273
- SPOM_SPNCRNA.1670 (SPNCRNA.1670), ncRNA: target of RNA polymerase II cis-regulatory region sequence-specific DNA binding, high-throughput direct assay, PMID 40015273
- SPOM_SPNCRNA.529 (SPNCRNA.529), ncRNA: target of RNA polymerase II cis-regulatory region sequence-specific DNA binding, high-throughput direct assay, PMID 40015273
- SPOM_SPNCRNA.783 (SPNCRNA.783), ncRNA: target of RNA polymerase II cis-regulatory region sequence-specific DNA binding, high-throughput direct assay, PMID 40015273
- SPOM_SPNCRNA.784 (SPNCRNA.784), ncRNA: target of RNA polymerase II cis-regulatory region sequence-specific DNA binding, high-throughput direct assay, PMID 40015273
